Automatic matches of the figure's words to Homo sapiens gene names (unchecked): AIMP2, IRF6, TLR4, MYD88, GABPA, NFE2L2, NFKBIA, MAP3K5, EPHB2, MAPK1, MAPK3, MAPK8, MAPK9, MAPK10, NFKB1, HMOX1, CRK, MAPK14, GRAP2, AHSA1, POLDIP2, MAPK11, MAPK12, MAPK13

Caption: Anti-inflammation mechanisms of molecular hydrogen during sepsis. (a) Molecular hydrogen suppresses the NF-κB pathway to reduce pro-inflammatory cytokines by inhibiting IκB-a phosphorylation or suppressing ERK activation mediated by upstream and ASK1. (b) Molecular hydrogen reduces neutrophil aggregation by inhibiting activation of ROS-ASK1-MAPK. (c) Molecular hydrogen attenuates the inflammatory response by activating the Nrf2-mediated HO-1 signaling pathway. ASK1: apoptotic signal-regulated kinase 1; ROS: reactive oxygen species; ERK extracellular regulated kinase; MAPK: mitogen activated protein kinase.
Paper: Recent Advances in Studies of Molecular Hydrogen against Sepsis. Peng Qiu, et al. Int J Biol Sci. 2019;15(6):1261-1275. PMC6567800, F5
Pathway figure: Anti-inflammation mechanisms of molecular hydrogen during sepsis
